Curated chemical-gene interactions, Comparative Toxicogenomics Database (part 4 of 10)
Organism: Danio rerio

- the compound inhibits the reaction [RX3 gene mutant form affects the expression of FGF12A mRNA] (PMID 27941970)
- the compound inhibits the reaction [RX3 gene mutant form affects the expression of FGFR1B mRNA] (PMID 27941970)
- the compound inhibits the reaction [RX3 gene mutant form affects the expression of FGG mRNA] (PMID 27941970)
- the compound inhibits the reaction [RX3 gene mutant form affects the expression of FHIP1B mRNA] (PMID 27941970)
- the compound inhibits the reaction [RX3 gene mutant form affects the expression of FHL2B mRNA] (PMID 27941970)
- the compound inhibits the reaction [RX3 gene mutant form affects the expression of FHOD1 mRNA] (PMID 27941970)
- the compound inhibits the reaction [RX3 gene mutant form affects the expression of FHOD3B mRNA] (PMID 27941970)
- the compound inhibits the reaction [RX3 gene mutant form affects the expression of FIBINB mRNA] (PMID 27941970)
- the compound inhibits the reaction [RX3 gene mutant form affects the expression of FITM2 mRNA] (PMID 27941970)
- the compound inhibits the reaction [RX3 gene mutant form affects the expression of FKBP10B mRNA] (PMID 27941970)
- the compound inhibits the reaction [RX3 gene mutant form affects the expression of FKBP11 mRNA] (PMID 27941970)
- the compound inhibits the reaction [RX3 gene mutant form affects the expression of FKBP1B mRNA] (PMID 27941970)
- the compound inhibits the reaction [RX3 gene mutant form affects the expression of FKBP4 mRNA] (PMID 27941970)
- the compound inhibits the reaction [RX3 gene mutant form affects the expression of FKBP7 mRNA] (PMID 27941970)
- the compound inhibits the reaction [RX3 gene mutant form affects the expression of FKTN mRNA] (PMID 27941970)
- the compound inhibits the reaction [RX3 gene mutant form affects the expression of FLI1 mRNA] (PMID 27941970)
- the compound inhibits the reaction [RX3 gene mutant form affects the expression of FLOT1A mRNA] (PMID 27941970)
- the compound inhibits the reaction [RX3 gene mutant form affects the expression of FLRT1B mRNA] (PMID 27941970)
- the compound inhibits the reaction [RX3 gene mutant form affects the expression of FLVCR2B mRNA] (PMID 27941970)
- the compound inhibits the reaction [RX3 gene mutant form affects the expression of FMN1 mRNA] (PMID 27941970)
- the compound inhibits the reaction [RX3 gene mutant form affects the expression of FMNL2B mRNA] (PMID 27941970)
- the compound inhibits the reaction [RX3 gene mutant form affects the expression of FMO5 mRNA] (PMID 27941970)
- the compound inhibits the reaction [RX3 gene mutant form affects the expression of FMR1 mRNA] (PMID 27941970)
- the compound inhibits the reaction [RX3 gene mutant form affects the expression of FNDC4B mRNA] (PMID 27941970)
- the compound inhibits the reaction [RX3 gene mutant form affects the expression of FNDC5B mRNA] (PMID 27941970)
- the compound inhibits the reaction [RX3 gene mutant form affects the expression of FNDC7A mRNA] (PMID 27941970)
- the compound inhibits the reaction [RX3 gene mutant form affects the expression of FOXG1B mRNA] (PMID 27941970)
- the compound inhibits the reaction [RX3 gene mutant form affects the expression of FOXO4 mRNA] (PMID 27941970)
- the compound inhibits the reaction [RX3 gene mutant form affects the expression of FRMD5 mRNA] (PMID 27941970)
- the compound inhibits the reaction [RX3 gene mutant form affects the expression of FRMPD3 mRNA] (PMID 27941970)
- the compound inhibits the reaction [RX3 gene mutant form affects the expression of FRS2B mRNA] (PMID 27941970)
- the compound inhibits the reaction [RX3 gene mutant form affects the expression of FSCN1A mRNA] (PMID 27941970)
- the compound inhibits the reaction [RX3 gene mutant form affects the expression of FSTA mRNA] (PMID 27941970)
- the compound inhibits the reaction [RX3 gene mutant form affects the expression of FTO mRNA] (PMID 27941970)
- the compound inhibits the reaction [RX3 gene mutant form affects the expression of FTR20 mRNA] (PMID 27941970)
- the compound inhibits the reaction [RX3 gene mutant form affects the expression of FUBP1 mRNA] (PMID 27941970)
- the compound inhibits the reaction [RX3 gene mutant form affects the expression of FUBP3 mRNA] (PMID 27941970)
- the compound inhibits the reaction [RX3 gene mutant form affects the expression of FUCA1.1 mRNA] (PMID 27941970)
- the compound inhibits the reaction [RX3 gene mutant form affects the expression of FUS mRNA] (PMID 27941970)
- the compound inhibits the reaction [RX3 gene mutant form affects the expression of FUT8A mRNA] (PMID 27941970)
- the compound inhibits the reaction [RX3 gene mutant form affects the expression of FYCO1A mRNA] (PMID 27941970)
- the compound inhibits the reaction [RX3 gene mutant form affects the expression of FYCO1B mRNA] (PMID 27941970)
- the compound inhibits the reaction [RX3 gene mutant form affects the expression of FYNA mRNA] (PMID 27941970)
- the compound inhibits the reaction [RX3 gene mutant form affects the expression of FYNB mRNA] (PMID 27941970)
- the compound inhibits the reaction [RX3 gene mutant form affects the expression of G6PC1A.2 mRNA] (PMID 27941970)
- the compound inhibits the reaction [RX3 gene mutant form affects the expression of G6PD mRNA] (PMID 27941970)
- the compound inhibits the reaction [RX3 gene mutant form affects the expression of GABBR1B mRNA] (PMID 27941970)
- the compound inhibits the reaction [RX3 gene mutant form affects the expression of GABPB2B mRNA] (PMID 27941970)
- the compound inhibits the reaction [RX3 gene mutant form affects the expression of GABRA5 mRNA] (PMID 27941970)
- the compound inhibits the reaction [RX3 gene mutant form affects the expression of GABRB2 mRNA] (PMID 27941970)
- the compound inhibits the reaction [RX3 gene mutant form affects the expression of GABRD mRNA] (PMID 27941970)
- the compound inhibits the reaction [RX3 gene mutant form affects the expression of GAD2 mRNA] (PMID 27941970)
- the compound inhibits the reaction [RX3 gene mutant form affects the expression of GAL3ST1A mRNA] (PMID 27941970)
- the compound inhibits the reaction [RX3 gene mutant form affects the expression of GALCA mRNA] (PMID 27941970)
- the compound inhibits the reaction [RX3 gene mutant form affects the expression of GALCB mRNA] (PMID 27941970)
- the compound inhibits the reaction [RX3 gene mutant form affects the expression of GALE mRNA] (PMID 27941970)
- the compound inhibits the reaction [RX3 gene mutant form affects the expression of GALK1 mRNA] (PMID 27941970)
- the compound inhibits the reaction [RX3 gene mutant form affects the expression of GALNT1 mRNA] (PMID 27941970)
- the compound inhibits the reaction [RX3 gene mutant form affects the expression of GALNT11 mRNA] (PMID 27941970)
- the compound inhibits the reaction [RX3 gene mutant form affects the expression of GALNT12 mRNA] (PMID 27941970)
- the compound inhibits the reaction [RX3 gene mutant form affects the expression of GALNT13 mRNA] (PMID 27941970)
- the compound inhibits the reaction [RX3 gene mutant form affects the expression of GALNT17 mRNA] (PMID 27941970)
- the compound inhibits the reaction [RX3 gene mutant form affects the expression of GALNT2 mRNA] (PMID 27941970)
- the compound inhibits the reaction [RX3 gene mutant form affects the expression of GALNT6 mRNA] (PMID 27941970)
- the compound inhibits the reaction [RX3 gene mutant form affects the expression of GALNT7 mRNA] (PMID 27941970)
- the compound inhibits the reaction [RX3 gene mutant form affects the expression of GALNT9 mRNA] (PMID 27941970)
- the compound inhibits the reaction [RX3 gene mutant form affects the expression of GAMT mRNA] (PMID 27941970)
- the compound inhibits the reaction [RX3 gene mutant form affects the expression of GANAB mRNA] (PMID 27941970)
- the compound inhibits the reaction [RX3 gene mutant form affects the expression of GAPDHS mRNA] (PMID 27941970)
- the compound inhibits the reaction [RX3 gene mutant form affects the expression of GART mRNA] (PMID 27941970)
- the compound inhibits the reaction [RX3 gene mutant form affects the expression of GATM mRNA] (PMID 27941970)
- the compound inhibits the reaction [RX3 gene mutant form affects the expression of GBF1 mRNA] (PMID 27941970)
- the compound inhibits the reaction [RX3 gene mutant form affects the expression of GBGT1L3 mRNA] (PMID 27941970)
- the compound inhibits the reaction [RX3 gene mutant form affects the expression of GBGT1L4 mRNA] (PMID 27941970)
- the compound inhibits the reaction [RX3 gene mutant form affects the expression of GCAT mRNA] (PMID 27941970)
- the compound inhibits the reaction [RX3 gene mutant form affects the expression of GCC1 mRNA] (PMID 27941970)
- the compound inhibits the reaction [RX3 gene mutant form affects the expression of GCDHA mRNA] (PMID 27941970)
- the compound inhibits the reaction [RX3 gene mutant form affects the expression of GCH2 mRNA] (PMID 27941970)
- the compound inhibits the reaction [RX3 gene mutant form affects the expression of GCLC mRNA] (PMID 27941970)
- the compound inhibits the reaction [RX3 gene mutant form affects the expression of GCLM mRNA] (PMID 27941970)
- the compound inhibits the reaction [RX3 gene mutant form affects the expression of GCNT4A mRNA] (PMID 27941970)
- the compound inhibits the reaction [RX3 gene mutant form affects the expression of GCSHB mRNA] (PMID 27941970)
- the compound inhibits the reaction [RX3 gene mutant form affects the expression of GDA mRNA] (PMID 27941970)
- the compound inhibits the reaction [RX3 gene mutant form affects the expression of GDI1 mRNA] (PMID 27941970)
- the compound inhibits the reaction [RX3 gene mutant form affects the expression of GEMIN4 mRNA] (PMID 27941970)
- the compound inhibits the reaction [RX3 gene mutant form affects the expression of GFM1 mRNA] (PMID 27941970)
- the compound inhibits the reaction [RX3 gene mutant form affects the expression of GHRA mRNA] (PMID 27941970)
- the compound inhibits the reaction [RX3 gene mutant form affects the expression of GIPC2 mRNA] (PMID 27941970)
- the compound inhibits the reaction [RX3 gene mutant form affects the expression of GJA12.1 mRNA] (PMID 27941970)
- the compound inhibits the reaction [RX3 gene mutant form affects the expression of GLB1 mRNA] (PMID 27941970)
- the compound inhibits the reaction [RX3 gene mutant form affects the expression of GLI1 mRNA] (PMID 27941970)
- the compound inhibits the reaction [RX3 gene mutant form affects the expression of GLIPR1B mRNA] (PMID 27941970)
- the compound inhibits the reaction [RX3 gene mutant form affects the expression of GLMP mRNA] (PMID 27941970)
- the compound inhibits the reaction [RX3 gene mutant form affects the expression of GLOD4 mRNA] (PMID 27941970)
- the compound inhibits the reaction [RX3 gene mutant form affects the expression of GLOD5 mRNA] (PMID 27941970)
- the compound inhibits the reaction [RX3 gene mutant form affects the expression of GLS2A mRNA] (PMID 27941970)
- the compound inhibits the reaction [RX3 gene mutant form affects the expression of GLSB mRNA] (PMID 27941970)
- the compound inhibits the reaction [RX3 gene mutant form affects the expression of GLUD1B mRNA] (PMID 27941970)
- the compound inhibits the reaction [RX3 gene mutant form affects the expression of GLULA mRNA] (PMID 27941970)
- the compound inhibits the reaction [RX3 gene mutant form affects the expression of GLULB mRNA] (PMID 27941970)
- the compound inhibits the reaction [RX3 gene mutant form affects the expression of GM2A mRNA] (PMID 27941970)
- the compound inhibits the reaction [RX3 gene mutant form affects the expression of GMFB mRNA] (PMID 27941970)
- the compound inhibits the reaction [RX3 gene mutant form affects the expression of GNAI2A mRNA] (PMID 27941970)
- the compound inhibits the reaction [RX3 gene mutant form affects the expression of GNAL mRNA] (PMID 27941970)
- the compound inhibits the reaction [RX3 gene mutant form affects the expression of GNAL2 mRNA] (PMID 27941970)
- the compound inhibits the reaction [RX3 gene mutant form affects the expression of GNAO1A mRNA] (PMID 27941970)
- the compound inhibits the reaction [RX3 gene mutant form affects the expression of GNAT2 mRNA] (PMID 27941970)
- the compound inhibits the reaction [RX3 gene mutant form affects the expression of GNAV1 mRNA] (PMID 27941970)
- the compound inhibits the reaction [RX3 gene mutant form affects the expression of GNB1B mRNA] (PMID 27941970)
- the compound inhibits the reaction [RX3 gene mutant form affects the expression of GNB5A mRNA] (PMID 27941970)
- the compound inhibits the reaction [RX3 gene mutant form affects the expression of GNG2 mRNA] (PMID 27941970)
- the compound inhibits the reaction [RX3 gene mutant form affects the expression of GNL3 mRNA] (PMID 27941970)
- the compound inhibits the reaction [RX3 gene mutant form affects the expression of GNL3L mRNA] (PMID 27941970)
- the compound inhibits the reaction [RX3 gene mutant form affects the expression of GNSB mRNA] (PMID 27941970)
- the compound inhibits the reaction [RX3 gene mutant form affects the expression of GOLPH3 mRNA] (PMID 27941970)
- the compound inhibits the reaction [RX3 gene mutant form affects the expression of GOLPH3L mRNA] (PMID 27941970)
- the compound inhibits the reaction [RX3 gene mutant form affects the expression of GOT2B mRNA] (PMID 27941970)
- the compound inhibits the reaction [RX3 gene mutant form affects the expression of GPATCH4 mRNA] (PMID 27941970)
- the compound inhibits the reaction [RX3 gene mutant form affects the expression of GPATCH8 mRNA] (PMID 27941970)
- the compound inhibits the reaction [RX3 gene mutant form affects the expression of GPD1B mRNA] (PMID 27941970)
- the compound inhibits the reaction [RX3 gene mutant form affects the expression of GPIA mRNA] (PMID 27941970)
- the compound inhibits the reaction [RX3 gene mutant form affects the expression of GPIB mRNA] (PMID 27941970)
- the compound inhibits the reaction [RX3 gene mutant form affects the expression of GPM6AB mRNA] (PMID 27941970)
- the compound inhibits the reaction [RX3 gene mutant form affects the expression of GPM6BA mRNA] (PMID 27941970)
- the compound inhibits the reaction [RX3 gene mutant form affects the expression of GPR137BB mRNA] (PMID 27941970)
- the compound inhibits the reaction [RX3 gene mutant form affects the expression of GPR173 mRNA] (PMID 27941970)
- the compound inhibits the reaction [RX3 gene mutant form affects the expression of GPR39 mRNA] (PMID 27941970)
- the compound inhibits the reaction [RX3 gene mutant form affects the expression of GPS2 mRNA] (PMID 27941970)
- the compound inhibits the reaction [RX3 gene mutant form affects the expression of GPSM2 mRNA] (PMID 27941970)
- the compound inhibits the reaction [RX3 gene mutant form affects the expression of GPX1A mRNA] (PMID 27941970)
- the compound inhibits the reaction [RX3 gene mutant form affects the expression of GRAMD1BA mRNA] (PMID 27941970)
- the compound inhibits the reaction [RX3 gene mutant form affects the expression of GRAP2B mRNA] (PMID 27941970)
- the compound inhibits the reaction [RX3 gene mutant form affects the expression of GRIA1B mRNA] (PMID 27941970)
- the compound inhibits the reaction [RX3 gene mutant form affects the expression of GRIA4B mRNA] (PMID 27941970)
- the compound inhibits the reaction [RX3 gene mutant form affects the expression of GRIK1A mRNA] (PMID 27941970)
- the compound inhibits the reaction [RX3 gene mutant form affects the expression of GRIK2 mRNA] (PMID 27941970)
- the compound inhibits the reaction [RX3 gene mutant form affects the expression of GRIN1B mRNA] (PMID 27941970)
- the compound inhibits the reaction [RX3 gene mutant form affects the expression of GRIPAP1 mRNA] (PMID 27941970)
- the compound inhibits the reaction [RX3 gene mutant form affects the expression of GRK5L mRNA] (PMID 27941970)
- the compound inhibits the reaction [RX3 gene mutant form affects the expression of GRK7A mRNA] (PMID 27941970)
- the compound inhibits the reaction [RX3 gene mutant form affects the expression of GRM8A mRNA] (PMID 27941970)
- the compound inhibits the reaction [RX3 gene mutant form affects the expression of GRNA mRNA] (PMID 27941970)
- the compound inhibits the reaction [RX3 gene mutant form affects the expression of GRNA.1 mRNA] (PMID 27941970)
- the compound inhibits the reaction [RX3 gene mutant form affects the expression of GRNB mRNA] (PMID 27941970)
- the compound inhibits the reaction [RX3 gene mutant form affects the expression of GRSF1 mRNA] (PMID 27941970)
- the compound inhibits the reaction [RX3 gene mutant form affects the expression of GSG1L mRNA] (PMID 27941970)
- the compound inhibits the reaction [RX3 gene mutant form affects the expression of GSPT1 mRNA] (PMID 27941970)
- the compound inhibits the reaction [RX3 gene mutant form affects the expression of GSR mRNA] (PMID 27941970)
- the compound inhibits the reaction [RX3 gene mutant form affects the expression of GSTK1 mRNA] (PMID 27941970)
- the compound inhibits the reaction [RX3 gene mutant form affects the expression of GSTM.1 mRNA] (PMID 27941970)
- the compound inhibits the reaction [RX3 gene mutant form affects the expression of GSTO2 mRNA] (PMID 27941970)
- the compound inhibits the reaction [RX3 gene mutant form affects the expression of GSTT1A mRNA] (PMID 27941970)
- the compound inhibits the reaction [RX3 gene mutant form affects the expression of GSTZ1 mRNA] (PMID 27941970)
- the compound inhibits the reaction [RX3 gene mutant form affects the expression of GTF3AA mRNA] (PMID 27941970)
- the compound inhibits the reaction [RX3 gene mutant form affects the expression of GTPBP2 mRNA] (PMID 27941970)
- the compound inhibits the reaction [RX3 gene mutant form affects the expression of GUCY2C mRNA] (PMID 27941970)
- the compound inhibits the reaction [RX3 gene mutant form affects the expression of GUF1 mRNA] (PMID 27941970)
- the compound inhibits the reaction [RX3 gene mutant form affects the expression of GYG1A mRNA] (PMID 27941970)
- the compound inhibits the reaction [RX3 gene mutant form affects the expression of GYS1 mRNA] (PMID 27941970)
- the compound inhibits the reaction [RX3 gene mutant form affects the expression of GYS2 mRNA] (PMID 27941970)
- the compound inhibits the reaction [RX3 gene mutant form affects the expression of H2AZ2A mRNA] (PMID 27941970)
- the compound inhibits the reaction [RX3 gene mutant form affects the expression of H3F3A mRNA] (PMID 27941970)
- the compound inhibits the reaction [RX3 gene mutant form affects the expression of H3F3B.1 mRNA] (PMID 27941970)
- the compound inhibits the reaction [RX3 gene mutant form affects the expression of HAAO mRNA] (PMID 27941970)
- the compound inhibits the reaction [RX3 gene mutant form affects the expression of HACD1 mRNA] (PMID 27941970)
- the compound inhibits the reaction [RX3 gene mutant form affects the expression of HACD3 mRNA] (PMID 27941970)
- the compound inhibits the reaction [RX3 gene mutant form affects the expression of HAPLN1A mRNA] (PMID 27941970)
- the compound inhibits the reaction [RX3 gene mutant form affects the expression of HAT1 mRNA] (PMID 27941970)
- the compound inhibits the reaction [RX3 gene mutant form affects the expression of HBAE3 mRNA] (PMID 27941970)
- the compound inhibits the reaction [RX3 gene mutant form affects the expression of HBBE1.1 mRNA] (PMID 27941970)
- the compound inhibits the reaction [RX3 gene mutant form affects the expression of HBBE2 mRNA] (PMID 27941970)
- the compound inhibits the reaction [RX3 gene mutant form affects the expression of HDAC3 mRNA] (PMID 27941970)
- the compound inhibits the reaction [RX3 gene mutant form affects the expression of HDAC9B mRNA] (PMID 27941970)
- the compound inhibits the reaction [RX3 gene mutant form affects the expression of HDDC3 mRNA] (PMID 27941970)
- the compound inhibits the reaction [RX3 gene mutant form affects the expression of HDHD5 mRNA] (PMID 27941970)
- the compound inhibits the reaction [RX3 gene mutant form affects the expression of HDLBPA mRNA] (PMID 27941970)
- the compound inhibits the reaction [RX3 gene mutant form affects the expression of HDLBPB mRNA] (PMID 27941970)
- the compound inhibits the reaction [RX3 gene mutant form affects the expression of HEATR1 mRNA] (PMID 27941970)
- the compound inhibits the reaction [RX3 gene mutant form affects the expression of HEATR3 mRNA] (PMID 27941970)
- the compound inhibits the reaction [RX3 gene mutant form affects the expression of HECTD1 mRNA] (PMID 27941970)
- the compound inhibits the reaction [RX3 gene mutant form affects the expression of HEG1 mRNA] (PMID 27941970)
- the compound inhibits the reaction [RX3 gene mutant form affects the expression of HELB mRNA] (PMID 27941970)
- the compound inhibits the reaction [RX3 gene mutant form affects the expression of HEPACAM2 mRNA] (PMID 27941970)
- the compound inhibits the reaction [RX3 gene mutant form affects the expression of HERC2 mRNA] (PMID 27941970)
- the compound inhibits the reaction [RX3 gene mutant form affects the expression of HERC3 mRNA] (PMID 27941970)
- the compound inhibits the reaction [RX3 gene mutant form affects the expression of HES6 mRNA] (PMID 27941970)
- the compound inhibits the reaction [RX3 gene mutant form affects the expression of HEXB mRNA] (PMID 27941970)
- the compound inhibits the reaction [RX3 gene mutant form affects the expression of HGS mRNA] (PMID 27941970)
- the compound inhibits the reaction [RX3 gene mutant form affects the expression of HHATLA mRNA] (PMID 27941970)
- the compound inhibits the reaction [RX3 gene mutant form affects the expression of HHATLB mRNA] (PMID 27941970)
- the compound inhibits the reaction [RX3 gene mutant form affects the expression of HHIP mRNA] (PMID 27941970)
- the compound inhibits the reaction [RX3 gene mutant form affects the expression of HHIPL1 mRNA] (PMID 27941970)
- the compound inhibits the reaction [RX3 gene mutant form affects the expression of HHLA2B.2 mRNA] (PMID 27941970)
- the compound inhibits the reaction [RX3 gene mutant form affects the expression of HIBADHB mRNA] (PMID 27941970)
- the compound inhibits the reaction [RX3 gene mutant form affects the expression of HIF1AL mRNA] (PMID 27941970)
- the compound inhibits the reaction [RX3 gene mutant form affects the expression of HIGD2A mRNA] (PMID 27941970)
- the compound inhibits the reaction [RX3 gene mutant form affects the expression of HINT1 mRNA] (PMID 27941970)
- the compound inhibits the reaction [RX3 gene mutant form affects the expression of HIPK3B mRNA] (PMID 27941970)
- the compound inhibits the reaction [RX3 gene mutant form affects the expression of HIVEP2B mRNA] (PMID 27941970)
- the compound inhibits the reaction [RX3 gene mutant form affects the expression of HLFB mRNA] (PMID 27941970)
- the compound inhibits the reaction [RX3 gene mutant form affects the expression of HM13 mRNA] (PMID 27941970)
- the compound inhibits the reaction [RX3 gene mutant form affects the expression of HMGB2A mRNA] (PMID 27941970)
- the compound inhibits the reaction [RX3 gene mutant form affects the expression of HMGCL mRNA] (PMID 27941970)
- the compound inhibits the reaction [RX3 gene mutant form affects the expression of HMGCRA mRNA] (PMID 27941970)
- the compound inhibits the reaction [RX3 gene mutant form affects the expression of HMGN2 mRNA] (PMID 27941970)
- the compound inhibits the reaction [RX3 gene mutant form affects the expression of HMGXB4A mRNA] (PMID 27941970)
- the compound inhibits the reaction [RX3 gene mutant form affects the expression of HMOX2B mRNA] (PMID 27941970)
- the compound inhibits the reaction [RX3 gene mutant form affects the expression of HNF4A mRNA] (PMID 27941970)
- the compound inhibits the reaction [RX3 gene mutant form affects the expression of HNRNPA3 mRNA] (PMID 27941970)
- the compound inhibits the reaction [RX3 gene mutant form affects the expression of HNRNPH1 mRNA] (PMID 27941970)
- the compound inhibits the reaction [RX3 gene mutant form affects the expression of HNRNPH1L mRNA] (PMID 27941970)
- the compound inhibits the reaction [RX3 gene mutant form affects the expression of HNRNPK mRNA] (PMID 27941970)
- the compound inhibits the reaction [RX3 gene mutant form affects the expression of HNRNPL mRNA] (PMID 27941970)
- the compound inhibits the reaction [RX3 gene mutant form affects the expression of HNRNPL2 mRNA] (PMID 27941970)
- the compound inhibits the reaction [RX3 gene mutant form affects the expression of HNRPKL mRNA] (PMID 27941970)
- the compound inhibits the reaction [RX3 gene mutant form affects the expression of HOGA1 mRNA] (PMID 27941970)
- the compound inhibits the reaction [RX3 gene mutant form affects the expression of HOOK3 mRNA] (PMID 27941970)
- the compound inhibits the reaction [RX3 gene mutant form affects the expression of HOXC9A mRNA] (PMID 27941970)
- the compound inhibits the reaction [RX3 gene mutant form affects the expression of HPCAL1 mRNA] (PMID 27941970)
- the compound inhibits the reaction [RX3 gene mutant form affects the expression of HPRT1L mRNA] (PMID 27941970)
- the compound inhibits the reaction [RX3 gene mutant form affects the expression of HPS5 mRNA] (PMID 27941970)
- the compound inhibits the reaction [RX3 gene mutant form affects the expression of HPS6 mRNA] (PMID 27941970)
- the compound inhibits the reaction [RX3 gene mutant form affects the expression of HSD11B1LA mRNA] (PMID 27941970)
- the compound inhibits the reaction [RX3 gene mutant form affects the expression of HSD11B2 mRNA] (PMID 27941970)
- the compound inhibits the reaction [RX3 gene mutant form affects the expression of HSD17B10 mRNA] (PMID 27941970)
- the compound inhibits the reaction [RX3 gene mutant form affects the expression of HSD17B12A mRNA] (PMID 27941970)
- the compound inhibits the reaction [RX3 gene mutant form affects the expression of HSD17B12B mRNA] (PMID 27941970)
- the compound inhibits the reaction [RX3 gene mutant form affects the expression of HSD17B14 mRNA] (PMID 27941970)
- the compound inhibits the reaction [RX3 gene mutant form affects the expression of HSDL2 mRNA] (PMID 27941970)
- the compound inhibits the reaction [RX3 gene mutant form affects the expression of HSP90AB1 mRNA] (PMID 27941970)
- the compound inhibits the reaction [RX3 gene mutant form affects the expression of HSPA14 mRNA] (PMID 27941970)
- the compound inhibits the reaction [RX3 gene mutant form affects the expression of HSPA4L mRNA] (PMID 27941970)
- the compound inhibits the reaction [RX3 gene mutant form affects the expression of HSPB2 mRNA] (PMID 27941970)
- the compound inhibits the reaction [RX3 gene mutant form affects the expression of HSPE1 mRNA] (PMID 27941970)
- the compound inhibits the reaction [RX3 gene mutant form affects the expression of HUWE1 mRNA] (PMID 27941970)
- the compound inhibits the reaction [RX3 gene mutant form affects the expression of ICE2 mRNA] (PMID 27941970)
- the compound inhibits the reaction [RX3 gene mutant form affects the expression of ICN mRNA] (PMID 27941970)
- the compound inhibits the reaction [RX3 gene mutant form affects the expression of IDE mRNA] (PMID 27941970)
- the compound inhibits the reaction [RX3 gene mutant form affects the expression of IDH2 mRNA] (PMID 27941970)
- the compound inhibits the reaction [RX3 gene mutant form affects the expression of IDH3G mRNA] (PMID 27941970)
- the compound inhibits the reaction [RX3 gene mutant form affects the expression of IFI30 mRNA] (PMID 27941970)
- the compound inhibits the reaction [RX3 gene mutant form affects the expression of IFI35 mRNA] (PMID 27941970)
- the compound inhibits the reaction [RX3 gene mutant form affects the expression of IFT140 mRNA] (PMID 27941970)
- the compound inhibits the reaction [RX3 gene mutant form affects the expression of IFT172 mRNA] (PMID 27941970)
- the compound inhibits the reaction [RX3 gene mutant form affects the expression of IFT22 mRNA] (PMID 27941970)
- the compound inhibits the reaction [RX3 gene mutant form affects the expression of IFT27 mRNA] (PMID 27941970)
- the compound inhibits the reaction [RX3 gene mutant form affects the expression of IFT74 mRNA] (PMID 27941970)
- the compound inhibits the reaction [RX3 gene mutant form affects the expression of IGDCC4 mRNA] (PMID 27941970)
- the compound inhibits the reaction [RX3 gene mutant form affects the expression of IGF1RA mRNA] (PMID 27941970)
- the compound inhibits the reaction [RX3 gene mutant form affects the expression of IGF2BP2A mRNA] (PMID 27941970)
- the compound inhibits the reaction [RX3 gene mutant form affects the expression of IGF2R mRNA] (PMID 27941970)
- the compound inhibits the reaction [RX3 gene mutant form affects the expression of IGFBP2A mRNA] (PMID 27941970)
- the compound inhibits the reaction [RX3 gene mutant form affects the expression of IGFBP5B mRNA] (PMID 27941970)
- the compound inhibits the reaction [RX3 gene mutant form affects the expression of IGSF5A mRNA] (PMID 27941970)
- the compound inhibits the reaction [RX3 gene mutant form affects the expression of IKBKB mRNA] (PMID 27941970)
- the compound inhibits the reaction [O,O-diethyl O-3,5,6-trichloro-2-pyridyl phosphate results in increased expression of IL12A mRNA] (PMID 27655295)
- the compound inhibits the reaction [RX3 gene mutant form affects the expression of ILDR1A mRNA] (PMID 27941970)
- the compound inhibits the reaction [RX3 gene mutant form affects the expression of ILKAP mRNA] (PMID 27941970)

Compound: Dexamethasone (MeSH D003907)
